Complex: IGF1-IGFBP5-ALS complex
Species: Homo sapiens
Database: CORUM
Description: IGFBP-5 forms an ALS complex more potently with IGF-I than IGF-II, although IGFBP-5 has a higher affinity to IGF-II.
Synonyms: ALS-IGF1-IGFBP5 complex; IGFALS-IGF1-IGFBP5 complex
Functions: insulin receptor signaling pathway
Cell line: serum
Purification: affinity chromatography technology; coimmunoprecipitation; molecular sieving
Reference: PMID 9497324

Subunits (3):
- IGFBP5 (insulin like growth factor binding protein 5): Insulin-like growth factor-binding protein 5
- IGFALS (insulin like growth factor binding protein acid labile subunit): Insulin-like growth factor-binding protein complex acid labile subunit
- IGF1 (insulin like growth factor 1): Insulin-like growth factor 1
